Regulon: PdhR regulon
Organism: Shewanella sp ANA-3
Source: RegPrecise 3
Regulator type: Transcription factor
Regulation mode: repressor
Size: 12 genes in 5 operons
Method: comparative genomics reconstruction; positions are relative to the first gene's start codon
Biological process: Pyruvate metabolism
Effector: Pyruvate
Regulator family: GntR/Others
Regulator locus tag: Shewana3_0425
Regulog: PdhR - Shewanellaceae

Regulated operons:
- pdhR-aceE-aceF-lpdA. Site: AATTGGTAAGACCAATT at -38 (score 6.4). Genes: pdhR (Shewana3_0425): Transcriptional repressor for pyruvate dehydrogenase complex, GntR family; aceE (Shewana3_0426): Pyruvate dehydrogenase E1 component (EC 1.2.4.1); aceF (Shewana3_0427): Dihydrolipoamide acetyltransferase component of pyruvate dehydrogenase complex (EC 2.3.1.12); lpdA (Shewana3_0428): Dihydrolipoamide dehydrogenase of pyruvate dehydrogenase complex (EC 1.8.1.4) @ Dihydrolipoamide dehydrogenase (EC 1.8.1.4).
- oadG-oadA-oadB. Site: AATTGGTCTTACCAATT at -111 (score 6.4). Genes: oadG (Shewana3_3166): Oxaloacetate decarboxylase gamma chain (EC 4.1.1.3); oadA (Shewana3_3165): Oxaloacetate decarboxylase alpha chain (EC 4.1.1.3); oadB (Shewana3_3164): Oxaloacetate decarboxylase beta chain (EC 4.1.1.3).
- pflB-pflA. Site: AATTGGTCTTACCAATT at -246 (score 6.4). Genes: pflB (Shewana3_1555): Pyruvate formate-lyase (EC 2.3.1.54); pflA (Shewana3_1554): Pyruvate formate-lyase activating enzyme (EC 1.97.1.4).
- aceB-aceA. Sites: AAGTTGTCTGACAAATT at -306 (score 4.6); TCTTGGTCAGACCAATT at -214 (score 5.8). Genes: aceB (Shewana3_2943): Malate synthase (EC 2.3.3.9); aceA (Shewana3_2942): Isocitrate lyase (EC 4.1.3.1).
- focA. Site: AATTGGTATGACCAATT at -253 (score 6.4). Genes: focA (Shewana3_1556): formate transporter.
